MIBiG BGC0001706: nodulisporic acid F

Organism: Hypoxylon pulicicidum (NCBI taxon 1243767)
Biosynthetic class: terpene
Locus: MG182145.1, positions 42700-71644
Annotation: completeness unknown, quality questionable.

Compounds
nodulisporic acid F: C28H37NO3, 435.2773 Da; SMILES [H][C@]12CC3=C(NC4=C3C=CC=C4)[C@]1(C)[C@@]1(C)CC[C@H](O)[C@@](C)(CC\C=C(/C)C(O)=O)[C@]1([H])CC2; database ids npatlas:NPA09237

Genes, in cluster order
nodW (AUM60065.1; 532 aa, - strand): cytochrome P450 oxygenase. predicted role: biosynthetic, additional; domains p450
nodR (AUM60066.1; 511 aa, + strand): cytochrome P450 oxygenase. predicted role: biosynthetic, additional; domains p450
nodX (AUM60050.1; 593 aa, - strand): cytochrome P450 oxygenase. predicted role: biosynthetic, additional
nodM (AUM60051.1; 463 aa, + strand): FAD-dependent oxygenase. predicted role: other
nodB (AUM60064.1; 243 aa, - strand): indole diterpene cyclase
nodO (AUM60052.1; 448 aa, + strand): FAD-dependent oxygenase. predicted role: biosynthetic, additional
nodJ (AUM60053.1; 514 aa, - strand): cytochrome P450 oxygenase. predicted role: biosynthetic, additional; domains p450
nodC (AUM60067.1; 326 aa, + strand): geranylgeranyl transferase. predicted role: biosynthetic; domains fung_ggpps2
nodY1 (AUM60054.1; 431 aa, - strand): FAD-dependent oxygenase. predicted role: other
nodD2 (AUM60055.1; 434 aa, + strand): prenyl transferase. predicted role: biosynthetic; domains dmat
nodD1 (AUM60056.1; 431 aa, + strand): indole diterpene biosynthesis protein. predicted role: biosynthetic; domains dmat
nodY2 (AUM60057.1; 461 aa, + strand): FAD-dependent oxygenase. predicted role: other
nodZ (AUM60058.1; 507 aa, + strand): cytochrome P450 oxygenase. predicted role: biosynthetic, additional; domains p450

References: PMID 29283570